# Ganglioside GalNAc-GM1b(d20:0)

SwissLipids class SLM:000758529.
Synonyms: N-acetyl-beta-D-galactosaminyl-(1->4)-[N-acetyl-alpha-neuraminosyl-(2->3)]-beta-D-galactosyl-(1->3)-N-acetyl-beta-D-galactosaminyl-(1->4)-beta-D-galactosyl-(1->4)-beta-D-glucosyl-(1<->1')-ceramide(d20:0)(1-)
Parent class: N-acetyl-beta-D-galactosaminyl-(1->4)-[N-acetyl-alpha-neuraminosyl-(2->3)]-beta-D-galactosyl-(1->3)-N-acetyl-beta-D-galactosaminyl-(1->4)-beta-D-galactosyl-(1->4)-beta-D-glucosyl-(11')-ceramide(1-)
Formula: C66H114N4O36R
SMILES: O[C@H]1[C@H]([C@H](O[C@H]([C@@H]1O)O[C@@H]2[C@H](O[C@@H](OC[C@@H]([C@@H](CCCCCCCCCCCCCCCCC)O)NC(=O)*)[C@@H]([C@H]2O)O)CO)CO)O[C@H]3[C@@H]([C@H]([C@@H](O)[C@H](O3)CO)O[C@@H]4O[C@@H]([C@@H]([C@@H]([C@H]4O)O[C@]5(O[C@]([C@@H]([C@H](C5)O)NC(C)=O)([C@@H]([C@@H](CO)O)O)[H])C([O-])=O)O[C@H]6[C@@H]([C@H]([C@@H](O)[C@H](O6)CO)O)NC(C)=O)CO)NC(C)=O
ChEBI: CHEBI:141839
Lipid structures in the class: 85